Organism: Arabidopsis thaliana

Ligands in cell-cell communication lists:
- AT1G78860: listed by PlantPhoneDB; from IntAct; from BIOGRID

Receptor: CNGC17
Protein name: Cyclic nucleotide-gated ion channel 17